Organism: Homo sapiens

Regulation collected from pathway and interaction resources:
1. HSPA1A (Heat shock 70 kDa protein 1A) activates [this gene product] [SIGNOR; PMID 12150907]
2. HSPA1B (Heat shock 70 kDa protein 1B) activates [this gene product] [SIGNOR; PMID 12150907]
3. PRKN (E3 ubiquitin-protein ligase parkin) inhibits [this gene product] [SIGNOR; PMID 12150907]
4. AR (Androgen receptor) regulates transcription of [this gene product] [HTRIdb; PMID 20610535]
5. hsa-miR-146b-3p targets the mRNA of [this gene product] [miRTarBase; PMID 31735554]
6. hsa-miR-21 targets the mRNA of [this gene product] [miRTarBase; PMID 31735554]
7. hsa-miR-5571-3p targets the mRNA of [this gene product] [miRTarBase; PMID 31735554]

Intercellular roles and location: intracellular

Target: PACRG
Identifier: Q96M98
Protein name: Parkin coregulated gene protein